Pathway figure: The role of the MAPKKKA/MEKK1–MKK4/MKK5–MPK3/MPK6 cascade in regulating camalexin biosynthesis in plants challenged by pathogens
Paper: A fungal-responsive MAPK cascade regulates phytoalexin biosynthesis in Arabidopsis. Dongtao Ren, et al. Proc Natl Acad Sci U S A. 2008 Apr 8;105(14):5638-5643. PMC2291085, Fig. 6
Possible Homo sapiens genes, matched automatically to the figure's text: MAPK14, MAP2K4, MAPK9, MAPK11, MAPK1, TYRP1, ALAS2, MAPK8, SERPINE1, MAPK13, MAPK3, MAPK10, MAP3K1, MAPK12, PRDX2

Caption: A model of the role of the MAPKKKα/MEKK1–MKK4/MKK5–MPK3/MPK6 cascade in regulating camalexin biosynthesis in plants challenged by pathogens. A simplified camalexin biosynthetic pathway and its regulatory pathway are placed in separate rectangular boxes with dashed outlines. Genes identified by genetic screens (PAD1 to PAD4) are boxed. Enzymes whose encoding genes are induced by pathogen infection and MPK3/MPK6 activation are marked by bold font. One arrow may represent multiple steps because of unknown components.
